MNXR176102: rlmF (gene name)

Reaction: S-adenosyl-L-homocysteine + H(+) + 23S-rRNA-N6-methyladenine1618 = S-adenosyl-L-methionine + adenine1618 in 23S rRNA
Mass and charge balanced.
Compounds:
- S-adenosyl-L-homocysteine (MNXM1102167; chebi:57856), C14H20N6O5S, charge 0, SMILES NC1=NC=NC2=C1N=CN2[C@@H]1O[C@H](CSCC[C@H]([NH3+])C(=O)[O-])[C@@H](O)[C@H]1O
- H(+) (MNXM1; mnx:PROTON), H, charge 1, SMILES [H+]
- 23S-rRNA-N6-methyladenine1618 (MNXM481834; seedM:cpd21945), C11H13N5O10P2*2, charge -2, SMILES [*]OP(=O)([O-])OC[C@H]1O[C@@H](N2C=NC3=C(NC)N=CN=C32)[C@H](O)[C@@H]1OP(=O)([O-])O[*]
- S-adenosyl-L-methionine (MNXM1363767; chebi:59789), C15H23N6O5S, charge 1, SMILES C[S+](CC[C@H]([NH3+])C(=O)[O-])C[C@H]1O[C@@H](N2C=NC3=C2N=CN=C3N)[C@H](O)[C@@H]1O
- adenine1618 in 23S rRNA (MNXM14390; metacycM:23S-rRNA-adenine-1618), C10H11N5O10P2*2, charge -2, SMILES [*]OP(=O)([O-])OC[C@H]1O[C@@H](N2C=NC3=C(N)N=CN=C32)[C@H](O)[C@@H]1OP(=O)([O-])O[*]
EC numbers: 2.1.1.181 (23S rRNA (adenine(1618)-N(6))-methyltransferase)

The same reaction in each source database:
- ModelSEED rxn21978 (rlmF (gene name); 23S rRNA (adenine1618-N6)-methyltransferase; RXN-11596.c; S-adenosyl-L-methionine:23S rRNA (adenine1618-N6)-methyltransferase; YbiN protein; m6A1618 methyltransferase; rRNA large subunit methyltransferase F): S-Adenosyl-L-methionine + 23S-rRNA-adenine-1618 = S-Adenosyl-homocysteine + H+ + 23S-rRNA-N6-methyladenine1618
